SPOCK3 (Homo sapiens): relations recorded in Comparative Toxicogenomics Database
Gene-to-gene relations here were derived automatically, often by joining two papers through a shared chemical. They need not mean that one gene acts on the other.

SPOCK3 has its expression controlled by NOG [PMID 27188386].
SPOCK3 is affected by 17beta-estradiol [PMID 19429434]; 2,3,7,8-tetrachlorodibenzodioxine [PMID 21296121]; 3-Nitrobenzanthrone [PMID 34036453]; CGP 52608 [PMID 28238834]; Lasiocarpine [PMID 32234424, 35690182]; N-Nitrosopyrrolidine [PMID 32234424, 35690182]; N-methyl-4-phenylpyridinium [PMID 24810058]; O-methyleugenol [PMID 32234424, 35690182]; aflatoxin B1 [PMID 22100608, 32234424, 35690182]; all-trans-retinoic acid [PMID 21934132]; aristolochic acid A [PMID 33212167]; benzo[a]pyrene [PMID 27901495, 32234424, 35690182]; copper(II) sulfate [PMID 19549813]; dorsomorphin [PMID 27188386]; ethylparaben [PMID 37690743]; folic acid [PMID 21867686]; fulvestrant [PMID 31601247]; phenylmercury acetate [PMID 26272509, 27188386]; raloxifene hydrochloride [PMID 19429434]; sodium arsenite [PMID 28589171]; trichostatin A [PMID 24935251, 27188386]; valproic acid [PMID 23179753, 24383497, 25979313, 26272509, 27188386, 28001369].
SPOCK3 is in a complex with RORA.